(3R)-hydroxy-(12Z,15Z,18Z,21Z,24Z,27Z)-triacontahexaenoyl-CoA (cpd40751) in ModelSEED biochemistry

formula C51H78N7O18P3S, charge -4; SMILES CC/C=C\C/C=C\C/C=C\C/C=C\C/C=C\C/C=C\CCCCCCCC[C@@H](O)CC(=O)SCCNC(=O)CCNC(=O)[C@H](O)C(C)(C)COP(=O)([O-])OP(=O)([O-])OC[C@H]1O[C@@H](n2cnc3c(N)ncnc32)[C@H](O)[C@@H]1OP(=O)([O-])[O-]; InChIKey LWQPMSHNJXBNDV-JAGNYNQQSA-J

Synonyms: (3R,12Z,15Z,18Z,21Z,24Z,27Z)-3-hydroxytriacontahexaenoyl-coenzyme A(4-); (R)-3-OH-C30:6(n-3)-CoA(4-); (R)-3-hydroxy-(12Z,15Z,18Z,21Z,24Z,27Z)-triacontahexaenoyl-CoA(4-); (R)-3-hydroxy-(12Z,15Z,18Z,21Z,24Z,27Z)-triacontahexaenoyl-coenzyme A(4-); 3'-phosphonatoadenosine 5'-{3-[(3R)-3-hydroxy-4-({3-[(2-{[(3R,12Z,15Z,18Z,21Z,24Z,27Z)-3-hydroxytriaconta-12,15,18,21,24,27-hexaenoyl]sulfanyl}ethyl)amino]-3-oxopropyl}amino)-2,2-dimethyl-4-oxobutyl] diphosphate}; D-3-hydroxy-(12Z,15Z,18Z,21Z,24Z,27Z)-triacontahexaenoyl-CoA(4-)

ChEBI 76496

Formed in:
- NADPH + H+ + 3-oxo-(12Z,15Z,18Z,21Z,24Z,27Z)-triacontahexaenoyl-CoA <=> NADP + (3R)-hydroxy-(12Z,15Z,18Z,21Z,24Z,27Z)-triacontahexaenoyl-CoA (rxn51020)
Consumed in:
- (3R)-hydroxy-(12Z,15Z,18Z,21Z,24Z,27Z)-triacontahexaenoyl-CoA <=> H2O + (2E,12Z,15Z,18Z,21Z,24Z,27Z)-triacontaheptaenoyl-CoA (rxn51021)